MetaCyc pathway: CDP-D-mannitol biosynthesis

2 reactions in ModelSEED biochemistry, ordered through shared intermediates.

1. rxn41981 | unnamed reaction | CTP + H+ + beta-D-Fructose 6-phosphate <=> PPi + CDP-D-fructose | dG'0 -3.0 +/- 0.5 kcal/mol (eQuilibrator)
2. rxn42610 | unnamed reaction | H+ + NADH-P-OR-NOP + CDP-D-fructose <=> NAD-P-OR-NOP + CDP-D-mannitol

Classes: CDP-sugar Biosynthesis; Sugar Nucleotide Biosynthesis; Sugar Biosynthesis; Carbohydrate Biosynthesis